MNXR155923: DMhmz

Reaction: Hemozoin (MNXM1093191) [side 1] = Hemozoin (MNXM1093191) [side 2]
Mass and charge balanced. Transport between compartments.

The same reaction in each source database:
- BiGG DM_hmz_l (DMhmz): Hemozoin [model boundary] = Hemozoin [lysosome]
